Pathway figure: Therapeutic strategies targeting the AMPK/SIRT1/PGC‐1A signaling pathway
Paper: AMPK/SIRT1/PGC‐1α Signaling Pathway: Molecular Mechanisms and Targeted Strategies From Energy Homeostasis Regulation to Disease Therapy. Junyang Chen, et al. CNS Neurosci Ther. 2025 Nov;31(11). PMC12635776, F3

Caption: Therapeutic strategies targeting the AMPK/SIRT1/PGC‐1α signaling pathway. Small molecule drugs targeting this pathway include AMPK Activators, SIRT1 Activators and PGC‐1α Modulators; Natural Compounds include Resveratrol, Hesperidin, Dihydromyricetin, Phloretin, Atractylenolide III, etc. Caloric restriction and Exercise Intervention are also effective. In addition, Gene therapy and exosome therapy are also being explored
